PpGpp biosynthesis in Salmonella paratyphi C (strain RKS4594)

Class: Purine metabolism

Sub-pathway: ppGpp from GTP
Step 2 of 2: Guanosine-5'-triphosphate,3'-diphosphate pyrophosphatase, gene gppA (SPC_4027), UniProt C0Q2V8, EC 3.6.1.40
  guanosine 3'-diphosphate 5'-triphosphate + H2O = guanosine 3',5'-bis(diphosphate) + phosphate + H(+) [RHEA:13073]
  Function: Catalyzes the conversion of pppGpp to ppGpp. Guanosine pentaphosphate (pppGpp) is a cytoplasmic signaling molecule which together with ppGpp controls the 'stringent response', an adaptive process that allows bacteria to respond to amino acid starvation, resulting in the coordinated regulation of numerous cellular activities.
  Evidence for the pathway: by sequence model
